Organism: Escherichia coli K-12 MG1655
EC: 6.3.4.20
General function: Involved in argininosuccinate synthase activity
Specific function: Catalyzes the ATP-dependent conversion of 7-carboxy-7- deazaguanine (CDG) to 7-cyano-7-deazaguanine (preQ(0))

## Reactions
7-carboxy-7-deazaguanine + Ammonia + Adenosine triphosphate => 7-Cyano-7-carbaguanine + ADP + Phosphate + Water

## Metabolites
7-Cyano-7-carbaguanine; 7-Deaza-7-carboxyguanine; Adenosine triphosphate; ADP; Ammonia; Ammonium; Hydrogen ion; Inorganic phosphate; Phosphate; Water

## Gene Ontology
Function: adenyl nucleotide binding; adenyl ribonucleotide binding; argininosuccinate synthase activity; ATP binding; binding; catalytic activity; ligase activity; ligase activity, forming carbon-nitrogen bonds; nucleoside binding; purine nucleoside binding
Process: arginine biosynthetic process; arginine metabolic process; cellular amino acid and derivative metabolic process; cellular amino acid metabolic process; cellular metabolic process; glutamine family amino acid metabolic process; metabolic process

## References
PMID 9278503, PMID 16199558, PMID 16738553

Protein: 7-cyano-7-deazaguanine synthase (queC, b0444, UniProt P77756); also called 7-cyano-7-carbaguanine synthase, PreQ(0) synthase, Queuosine biosynthesis protein queC